Pathway figure: Working hypothesis on the mechanism by which plasminogen activator inhibitor-1 (PAI-1) causes hepatic steatosis
Paper: New role of plasminogen activator inhibitor-1 in alcohol-induced liver injury. Gavin E Arteel. J Gastroenterol Hepatol. ;23(Suppl 1):S54-S59. PMC2413330, F3
Text mining of the figure suggests these Homo sapiens genes: HGF, TNF, MTTP

Caption: Working hypothesis on the mechanism by which plasminogen activator inhibitor-1 (PAI-1) causes hepatic steatosis. In addition to inhibiting fibrinolysis (see ), inhibition of urokinase-type plasminogen activator (uPA) prevents the cleavage/maturation of pro-hepatocyte growth factor (HGF). Decreased HGF signaling via the c-Met/ERK pathway leads to a decrease in the expression of apolipoprotein B (Apo) and microsomal triglyceride transfer protein (MTTP) in the cell. The net effect is a decreased assembly and secretion of lipoproteins, resulting in an intracellular triglyceride accumulation. Knocking out PAI-1 or blocking its induction (with metformin) prevents this effect on very low-density lipoprotein (VLDL) production.
